xanthine dehydrogenase

Organism: Escherichia coli K-12

Subunits:
Xanthine dehydrogenase molybdenum-binding subunit (xdhA, UniProt Q46799), EC 1.17.1.4. Involved in oxidoreductase activity. Presumed to be a dehydrogenase, but possibly an oxidase. Participates in limited purine salvage (requires aspartate) but does not support aerobic growth on purines as the sole carbon source (purine catabolism). Deletion results in increased adenine sensitivity, suggesting that this protein contributes to the conversion of adenine to guanine nucleotides during purine salvage.
Xanthine dehydrogenase FAD-binding subunit (xdhB, UniProt Q46800), EC 1.17.1.4. Involved in flavin adenine dinucleotide binding. Presumed to be a dehydrogenase, but possibly an oxidase. Participates in limited purine salvage (requires aspartate) but does not support aerobic growth on purines as the sole carbon source (purine catabolism).
Xanthine dehydrogenase iron-sulfur-binding subunit (xdhC, UniProt Q46801). Involved in oxidoreductase activity. Iron-sulfur subunit of the xanthine dehydrogenase complex.

Reactions catalysed:
Hypoxanthine + Water + NAD => Hydrogen Ion + NADH + Xanthine
Xanthine + Water + NAD => NADH + Hydrogen Ion + Uric acid